hexadecanoyl-CoA + FAD + H(+) = (2E)-hexadecenoyl-CoA + FADH2
Rhea reaction RHEA:30747

Left side:
- hexadecanoyl-CoA [palmitoyl-CoA(4−)]: CHEBI:57379; formula C37H62N7O17P3S, charge -4; SMILES CCCCCCCCCCCCCCCC(=O)SCCNC(=O)CCNC(=O)[C@H](O)C(C)(C)COP(=O)([O-])OP(=O)([O-])OC[C@H]1O[C@@H](n2cnc3c(N)ncnc32)[C@H](O)[C@@H]1OP(=O)([O-])[O-]
- FAD [FAD(3−)]: CHEBI:57692; formula C27H30N9O15P2, charge -3; SMILES Cc1cc2nc3c(=O)[n-]c(=O)nc-3n(C[C@H](O)[C@H](O)[C@H](O)COP(=O)([O-])OP(=O)([O-])OC[C@H]3O[C@@H](n4cnc5c(N)ncnc54)[C@H](O)[C@@H]3O)c2cc1C
- H(+) [hydron]: CHEBI:15378; formula H, charge 1; SMILES [H+]
Right side:
- (2E)-hexadecenoyl-CoA [(E)-hexadec-2-enoyl-CoA(4−)]: CHEBI:61526; formula C37H60N7O17P3S, charge -4; SMILES CCCCCCCCCCCCC/C=C/C(=O)SCCNC(=O)CCNC(=O)[C@H](O)C(C)(C)COP(=O)([O-])OP(=O)([O-])OC[C@H]1O[C@@H](n2cnc3c(N)ncnc32)[C@H](O)[C@@H]1OP(=O)([O-])[O-]
- FADH2 [FADH2(2−)]: CHEBI:58307; formula C27H33N9O15P2, charge -2; SMILES Cc1cc2c(cc1C)N(C[C@H](O)[C@H](O)[C@H](O)COP(=O)([O-])OP(=O)([O-])OC[C@H]1O[C@@H](n3cnc4c(N)ncnc43)[C@H](O)[C@@H]1O)c1[nH]c(=O)[nH]c(=O)c1N2
Reaction SMILES (left to right): CCCCCCCCCCCCCCCC(=O)SCCNC(=O)CCNC(=O)[C@H](O)C(C)(C)COP(=O)([O-])OP(=O)([O-])OC[C@H]1O[C@@H](N2C=NC3=C2N=CN=C3N)[C@H](O)[C@@H]1OP(=O)([O-])[O-].CC1=CC2=C(C=C1C)N(C[C@H](O)[C@H](O)[C@H](O)COP(=O)([O-])OP(=O)([O-])OC[C@H]1O[C@@H](N3C=NC4=C3N=CN=C4N)[C@H](O)[C@@H]1O)C1=NC(=O)[N-]C(=O)C1=N2.[H+]>>CCCCCCCCCCCCC/C=C/C(=O)SCCNC(=O)CCNC(=O)[C@H](O)C(C)(C)COP(=O)([O-])OP(=O)([O-])OC[C@H]1O[C@@H](N2C=NC3=C2N=CN=C3N)[C@H](O)[C@@H]1OP(=O)([O-])[O-].CC1=CC2=C(C=C1C)N(C[C@H](O)[C@H](O)[C@H](O)COP(=O)([O-])OP(=O)([O-])OC[C@H]1O[C@@H](N3C=NC4=C3N=CN=C4N)[C@H](O)[C@@H]1O)C1=C(N2)C(=O)NC(=O)N1
Status: approved, chemically balanced.
Cross-references: Reactome R-HSA-77299.4; KEGG R01279
Specific form of: a 2,3-saturated acyl-CoA + FAD + H(+) = a (2E)-enoyl-CoA + FADH2 (RHEA:44700)
